MNXR183781: reaction in the MetaNetX namespace

Reaction: 4,4'-diaponeurosporenal (MNXM6856) + H2O (WATER) = 4,4'-diaponeurosporen-1,1-diol (MNXM818722)
Mass and charge balanced.
Compounds:
- 4,4'-diaponeurosporenal (MNXM6856; chebi:79065), C30H40O, charge 0, SMILES CC(C)=CCC/C(C)=C/C=C/C(C)=C/C=C/C=C(C)/C=C/C=C(C)/C=C/C=C(\C)C=O
- H2O (WATER; mnx:WATER), H2O, charge 0, SMILES [H]O[H]
- 4,4'-diaponeurosporen-1,1-diol (MNXM818722; metacycM:CPD-20649), C30H42O2, charge 0, SMILES CC(C)=CCC/C(C)=C/C=C/C(C)=C/C=C/C=C(C)/C=C/C=C(C)/C=C/C=C(\C)C(O)O

The same reaction in each source database:
- MetaCyc RXN-19154: 4,4'-diaponeurosporen-1,1-diol => 4,4'-diaponeurosporenal + H2O
- ModelSEED rxn40979: 4,4'-diaponeurosporen-1,1-diol = H2O + 4,4'-Diaponeurosporen-4-al
